PLAU: innate immunity interactions
Curated in InnateDB. Organism: Homo sapiens.

PKNOX1 interacts with PLAU (physical association; PLAU dna). electrophoretic mobility supershift assay, epithelial cell, cervical cancer cell line, PMID 9482740
PLAU interacts with PBX1 (physical association; PLAU dna). electrophoretic mobility supershift assay, epithelial cell, cervical cancer cell line, PMID 9482740